EC 5.1.99.7: dihydroneopterin triphosphate 2'-epimerase (BRENDA)
Reaction: 7,8-dihydroneopterin 3'-triphosphate = 7,8-dihydromonapterin 3'-triphosphate
Class: Isomerases > Racemases and epimerases > Acting on other compounds
Synonyms: D-erythro-7,8-dihydroneopterin triphosphate epimerase, dihydroneopterin triphosphate epimerase, dihydroneopterin-triphosphate epimerase, folX, H2NTP 2'-epimerase
BRENDA pathways: tetrahydrofolate metabolism
MetaCyc pathways: tetrahydromonapterin biosynthesis

Protein in Escherichia coli: gene folX [Hau¯mann 1998, Pribat 2010]; folX (P0AC19) [Ahn 1997]
Reaction and mechanism in Escherichia coli: 7,8-dihydroneopterin 3'-triphosphate = 7,8-dihydromonapterin 3'-triphosphate (reaction mechanism of the epimerase, overview. The reaction can be initiated by protonation of N-5 followed by deprotonation at the acidic C-19 of dihydroneopterin- or dihydromonapterin-type substrates. Epimerization at C-2 might result from reversal of the cleavage reaction without stereochemical control) [Hau¯mann 1998]
Natural substrates and products in Escherichia coli: 7,8-dihydroneopterin 3'-triphosphate <=> 7,8-dihydromonapterin 3'-triphosphate [Hau¯mann 1998, Pribat 2010, Ahn 1997]
Substrates and products in Escherichia coli: 7,8-dihydromonapterin <=> 7,8-dihydroneopterin [Hau¯mann 1998]; 7,8-dihydroneopterin <=> 7,8-dihydromonapterin [Hau¯mann 1998]
Inhibitors (-) in Escherichia coli: potassium iodide [Hau¯mann 1998]
KM in Escherichia coli: steady-state kinetic analysis, overview [Hau¯mann 1998]; 0.013 mM for 7,8-dihydroneopterin 3'-triphosphate (pH 6.2, 37°C, recombinant enzyme) [Hau¯mann 1998]; 0.066 mM for 7,8-dihydromonapterin (pH 6.2, 37°C, recombinant enzyme) [Hau¯mann 1998]; 0.149 mM for 7,8-dihydroneopterin (pH 6.2, 37°C, recombinant enzyme) [Hau¯mann 1998]
Specific activity in Escherichia coli: 7.68 µmol/min/mg (purified recombinant enzyme, pH 6.2, 55°C) [Hau¯mann 1998]; 505 µmol/min/mg (purified native enzyme, substrate 7,8-dihydroneopterin 3'-triphosphate, pH 6.2, 50°C) [Ahn 1997]
Function in Escherichia coli: malfunction (a gene folX deletion mutant shows normal growth properties on complete medium as well as on minimal medium) [Hau¯mann 1998]; metabolism (enzymes, encoded by genes folX and folB, are involved in the tetrahydrofolate biosynthesis. The aldolase can use L-threo-dihydroneopterin and D-erythro-dihydroneopterin as substrates for the formation of 6-hydroxymethyldihydropterin, but it can also catalyze the epimerization of carbon 2' of dihydroneopterin and dihydromonapterinat appreciable velocity. The epimerase catalyzes the epimerization of carbon 2' in the triphosphates of dihydroneopterin and dihydromonapterin. The enzyme can also catalyze the cleavage of the position 6 side chain of several pteridine derivatives at a slow rate. The polarization of the 2'-hydroxy group of the substrate can serve as the initial reaction step for the aldolase as well as for the epimerase activity. Epimerase- as well as aldolase-type reactions can be catalyzed by both the FolB and FolX proteins) [Hau¯mann 1998]; malfunction (deletion of gene folX selectively eliminates tetrahydromonapterin production) [Pribat 2010]; metabolism (tetrahydromonapterin formation requires both FolX and FolM, a dihydrofolate and dihydrobiopterin reductase. Tetrahydromonapterin is the physiological cofactor for phenylalanine hydroxylase, and tetrahydromonapterin can outrank folate as an end product of pterin biosynthesis, pterin pathway overview) [Pribat 2010]; metabolism (in Escherichia coli, L-monapterin is made from dihydromonapterin triphosphate after successive dephosphorylation and oxidation. Dihydromonapterin triphosphate is formed by an epimerase acting on C2' carbon of dihydroneopterin triphosphate, which is made from GTP by GTP cyclohydrolase I (EC 3.5.4.16)) [Ahn 1997]
Variants in Escherichia coli: generation of a folX knockout mutant from strain SK6600 [Hau¯mann 1998]; construction of an Escherichia coli strain that lacks phenylalanine hydroxylase, PhhA, and in which the expression of Pseudomonas aeruginosa PhhA plus the recycling enzyme pterin 4a-carbinolamine dehydratase PhhB, rescues tyrosine auxotrophy. This rescue is abrogated by deleting folX or folM and restored by expressing the deleted gene from a plasmid. The folX deletion selectively eliminates tetrahydromonapterin production, the mutant strain lacks tetrahydromonapterin [Pribat 2010]
Subunits in Escherichia coli: homohexamer (6 * 13700, SDS-PAGE, 6 * 13993, sequence calculation) [Ahn 1997]
Molecular weight in Escherichia coli: 13700 Da (6 * 13700, SDS-PAGE, 6 * 13993, sequence calculation) [Ahn 1997]; 13993 Da (6 * 13700, SDS-PAGE, 6 * 13993, sequence calculation) [Ahn 1997]; 82600 Da (gel filtration) [Ahn 1997]
pH optimum in Escherichia coli: 6.2 (assay at) [Hau¯mann 1998, Ahn 1997]
Temperature optimum in Escherichia coli: 37-55 °C [Hau¯mann 1998]; 50 °C (assay at) [Ahn 1997]
Cloning in Escherichia coli: gene folX, recombinant expression in Escherichia coli strain M15 [Hau¯mann 1998]; gene folX, genetic structure and phylogenetic analysis [Pribat 2010]; DNA and amino acid sequence determination and analysis [Ahn 1997]
Purification in Escherichia coli: recombinant enzyme 2.7fold from Escherichia coli strain M15 by anion exchange chromatography, ultrafiltration, heat treatment at 80°C for 4 min, and gel filtration [Hau¯mann 1998]; native enzyme 954fold by ammonium sulfate fractionation, Cibacron blue 3GA affinity chromatography, hydrophobic interaction chromatography, methotrexate affinity chromatography, and ge filtration, to homogeneity [Ahn 1997]
Names used in Escherichia coli: dihydroneopterin-triphosphate epimerase [Hau¯mann 1998]; dihydroneopterin triphosphate epimerase [Pribat 2010]; H2NTP 2'-epimerase [Ahn 1997]

Protein in Pseudomonas aeruginosa: folX (Q9HYG7) (gene folX) [Pribat 2010, Gabrielsen 2012]
Natural substrates and products in Pseudomonas aeruginosa: 7,8-dihydroneopterin 3'-triphosphate <=> 7,8-dihydromonapterin 3'-triphosphate [Pribat 2010, Gabrielsen 2012]
Function in Pseudomonas aeruginosa: metabolism (tetrahydromonapterin formation requires both FolX and FolM, a dihydrofolate and dihydrobiopterin reductase. Tetrahydromonapterin is the physiological cofactor for phenylalanine hydroxylase, and tetrahydromonapterin can outrank folate as an end product of pterin biosynthesis, pterin pathway overview) [Pribat 2010]; metabolism (the epimerase catalyzes one step of the tetrahydrofolate biosynthetic pathway, dihydroneopterin triphosphate is converted to dihydromonapterin triphosphate) [Gabrielsen 2012]; the active site of FolX is predicted to comprise residues from two adjacent subunits, which suggests that the tetramer is essential for the activity of the enzyme. Formation of the octamer may play a role in the stability of enzyme FolX [Gabrielsen 2012]
Variants in Pseudomonas aeruginosa: deletion of tyrA (making PhhA the sole source of tyrosine) and folX results in a strain prototrophic for tyrosine, whereas the DELTAtyrA DELTAfolX strain is auxotrophic [Pribat 2010]
Subunits in Pseudomonas aeruginosa: octamer (the enzyme protein is an octamer both in the crystal structure, and in solution formed by two tetramers. The monomeric enzyme structure comprises a four-stranded antiparallel sheet, composed of beta1 (residues 10-12 and 16-20), beta2 (residues 33-42), beta3 (residues 98-106) and beta4 (residues 114-121), structure comparisons, overview) [Gabrielsen 2012]
Molecular weight in Pseudomonas aeruginosa: 141500 Da (analytical ultracentrifugation and sedimentation equilibrium data) [Gabrielsen 2012]
Crystal structure in Pseudomonas aeruginosa: purified recombinant enzyme, vapour diffusion method, mixing of 500 nl of 6 mg/ml protein in 20 mM Tris pH 7.5, 50 mM NaCl, with 500 nl of reservoir solution containing 40% v/v 1,2-propanediol, 100 mM HEPES, pH 7.5, 1 week, at room temperature, X-ray diffraction structure determination and analysis at 3.0 A resolution [Gabrielsen 2012]
Cloning in Pseudomonas aeruginosa: gene folX, genetic structure and phylogenetic analysis [Pribat 2010]; gene folX, recombinant expression [Gabrielsen 2012]
Purification in Pseudomonas aeruginosa: recombinant enzyme [Gabrielsen 2012]
Application in Pseudomonas aeruginosa: drug development (the tetrahydrofolate biosynthetic pathway is an established target for important drugs) [Gabrielsen 2012]
Names used in Pseudomonas aeruginosa: dihydroneopterin triphosphate epimerase [Pribat 2010]; folX [Gabrielsen 2012]

Protein in Escherichia coli XL1-Blue: gene folX [Hau¯mann 1998]

References:
[Hau¯mann 1998] Hau¯mann, C.; Rohdich, F.; Schmidt, E.; Bacher, A.; Richter, G. Biosynthesis of pteridines in Escherichia coli. Structural and mechanistic similarity of dihydroneopterin-triphosphate epimerase and dihydroneopterin aldolase (1998), J. Biol. Chem., 273, 17418-17424.
[Pribat 2010] Pribat, A.; Blaby, I.K.; Lara-Nunez, A.; Gregory, J.F.; de Crecy-Lagard, V.; Hanson, A.D. FolX and FolM are essential for tetrahydromonapterin synthesis in Escherichia coli and Pseudomonas aeruginosa (2010), J. Bacteriol., 192, 475-482.
[Gabrielsen 2012] Gabrielsen, M.; Beckham, K.S.; Cogdell, R.J.; Byron, O.; Roe, A.J. FolX from Pseudomonas aeruginosa is octameric in both crystal and solution (2012), FEBS Lett., 586, 1160-1165.
[Ahn 1997] Ahn, C.; Byun, J.; Yim, J. Purification, cloning, and functional expression of dihydroneopterin triphosphate 2'-epimerase from Escherichia coli (1997), J. Biol. Chem., 272, 15323-15328.